birc6-as2 (ZFIN:ZDB-LNCRNAG-131127-227)
Organism: Danio rerio
Type: Gene Ontology causal activity model

Annotated activities:
- birc6-as2 acts causally upstream of or within brain development [mutant phenotype: PMID 22196729]